Organism: Mus musculus
Source: CORUM 5.0

Subunits:
- Mpc1
- Mpc2

Complex: Mpc1-Mpc2 complex